Organism: Neurospora crassa (strain ATCC 24698 / 74-OR23-1A / CBS 708.71 / DSM 1257 / FGSC 987)

Member: Bifunctional lycopene cyclase/phytoene synthase, gene al-2, UniProt P37295, EC 5.5.1.19, 2.5.1.32
  all-trans-lycopene = gamma-carotene [RHEA:32219] PMID:11862485, PMID:16928467
  gamma-carotene = all-trans-beta-carotene [RHEA:32239] PMID:11862485, PMID:16928467
  2 (2E,6E,10E)-geranylgeranyl diphosphate => 15-cis-phytoene + 2 diphosphate [RHEA:34475] PMID:11862485, PMID:16928467
  2 (2E,6E,10E)-geranylgeranyl diphosphate => (1R,2R,3R)-prephytoene diphosphate + diphosphate [RHEA:22296] PMID:11862485, PMID:16928467
  (1R,2R,3R)-prephytoene diphosphate => 15-cis-phytoene + diphosphate [RHEA:34479] PMID:11862485, PMID:16928467
  Location: Membrane; Multi-pass membrane protein
  Evidence for the pathway: experimental (PMID:11862485, PMID:16928467)

Pathway: beta-carotene biosynthesis (carotenoid biosynthesis) in Neurospora crassa (strain ATCC 24698 / 74-OR23-1A / CBS 708.71 / DSM 1257 / FGSC 987).
